# GLC7, type 1 serine/threonine-protein phosphatase catalytic subunit GLC7 (Saccharomyces cerevisiae S288c)

Lipid-related gene in the LIPID MAPS Proteome Database (LMP007073). Gene ID 856870. UniProt P32598.

Synonyms: CID1; DIS2
EC Number: 3.1.3.16;
Catalytic Activity: [a protein]-serine/threonine phosphate + H(2)O = [a protein]-serine/threonine + phosphate.
Cofactor: Name=Mn(2+); Xref=ChEBI:CHEBI:29035; Evidence={ECO:0000250}; Note=Binds 2 manganese ions per subunit. {ECO:0000250};
Cofactor: Name=Mn(2+); Xref=ChEBI:CHEBI:29035; Evidence= ; Note=Binds 2 manganese ions per subunit. ;
Function: Component of the cleavage and polyadenylation factor (CPF) complex, which plays a key role in polyadenylation-dependent pre-mRNA 3'-end formation and cooperates with cleavage factors including the CFIA complex and NAB4/CFIB. Component of the APT complex, which may be involved in polyadenylation-independent transcript 3'-end formation.
Function: Involved in control of glycogen metabolism, meiosis, translation, chromosome segregation, cell polarity and G2/M cell cycle progression. PP1 may act in opposition to the IPL1 protein kinase in regulating chromosome segregation by dephosphorylating H3S10ph. The BUD14-GLC7 complex is necessary to regulate microtubule dynamics at the cortex and may function as a specific activator of the dynein complex.
Similarity: Belongs to the PPP phosphatase family. PP-1 subfamily
Similarity: Belongs to the PPP phosphatase family. PP-1 subfamily. {ECO:0000305}.
Subcellular Location: Cytoplasm {ECO:0000269 PubMed:12819204}. Nucleus {ECO:0000269 PubMed:12819204}.
Subcellular Location: Cytoplasm . Nucleus .
Subunit: Probably complexed with regulatory or targeting subunits. Interacts with BUD14. Component of the cleavage and polyadenylation factor (CPF) complex, which is composed of PTI1, SYC1, SSU72, GLC7, MPE1, REF2, PFS2, PTA1, YSH1/BRR5, SWD2, CFT2/YDH1, YTH1, CFT1/YHH1, FIP1 and PAP1. Component of the APT complex, which is a subcomplex of CPF, and is composed of PTI1, SYC1, SSU72, GLC7, REF2, PTA1 and SWD2. {ECO:0000269 PubMed:12477789, ECO:0000269 PubMed:12819204, ECO:0000269 PubMed:16107882}.
KEGG pathways: Meiosis - yeast; mRNA surveillance pathway
GO function: metal ion binding (IEA); protein serine/threonine phosphatase activity (IDA)
GO process: ascospore formation (IMP); cell budding (IMP); cellular ion homeostasis (IMP); chromosome segregation (IMP); dephosphorylation of RNA polymerase II C-terminal domain (IDA); DNA damage checkpoint (IMP); DNA replication checkpoint (IMP); glycogen metabolic process (IMP); histone dephosphorylation (IDA); meiotic nuclear division (IPI); mitotic nuclear division (IEA); mitotic spindle assembly checkpoint (IMP); mRNA processing (IEA); positive regulation of protein dephosphorylation (IMP); protein dephosphorylation (IDA); protein localization to kinetochore (IMP); regulation of carbohydrate metabolic process (IGI); regulation of cell cycle (IMP); regulation of cell shape during vegetative growth phase (IGI); regulation of mitotic cell cycle (IMP); replication fork processing (IMP); response to heat (IMP); rRNA processing (IMP); termination of RNA polymerase II transcription, exosome-dependent (IPI); termination of RNA polymerase II transcription, poly(A)-coupled (IPI); transfer RNA gene-mediated silencing (IMP)
GO component: cellular bud neck (IDA); condensed nuclear chromosome kinetochore (IDA); mating projection base (IDA); mRNA cleavage and polyadenylation specificity factor complex (IDA); nucleolus (IDA); nucleus (IDA); protein phosphatase type 1 complex (IDA); spindle pole body (IDA)
Domains: Calcineurin-like phosphoesterase domain, apaH type; Metallo-dependent phosphatase-like; Serine/threonine-specific protein phosphatase/bis(5-nucleosyl)-tetraphosphatase